small nucleolar RNA SNOR80
KEGG ortholog K28285
Symbol: SNOR80

[Genes in model organisms]
* Arabidopsis thaliana (thale cress): AT3G04175, AT4G06255, AT4G06305
